# GNG7
Organism: Homo sapiens
Identifier: O60262
Protein name: Guanine nucleotide-binding protein G(I)/G(S)/G(O) subunit gamma-7

Regulation collected from pathway and interaction resources:
- AR (Androgen receptor) regulates transcription of GNG7 [HTRIdb; PMID 20610535]
- hsa-miR-183* targets the mRNA of GNG7 [miRTarBase; PMID 33139493]
- hsa-miR-876-5p targets the mRNA of GNG7 [miRTarBase; PMID 34221006]
- Binding partners, no direction known: ACP6 [HPRD, SPIKE; PMID 16169070]; GNB1 [BioGRID, HINT, HPRD, Lit-BM-17, SPIKE; PMID 28087732, 12782285, 16301321, 33961781, 35271311, 8308009, 8636150, 19168127, 16189514]; GNB2 [HINT, HPRD, Lit-BM-17; PMID 8308009, 8636150, 19168127, 19376773]; GNB3 [HPRD, Lit-BM-17; PMID 8636150, 19168127]; GNB4 [HINT, HPRD, Lit-BM-17; PMID 12782285, 8636150]; GNB5 [HPRD, Lit-BM-17, SPIKE; PMID 8636150, 25241761, 16189514]; GORASP2 [HuRI, IntAct; PMID 32296183]; MPP3 [HPRD, SPIKE; PMID 16169070]

Intercellular roles and location: intracellular, plasma membrane